# PDK2

Organism: Mus musculus
Source: iPTMnet
Note: the organism is that of the substrates

Substrates (phosphorylation sites) (1):
- Pdha1 (pyruvate dehydrogenase E1 alpha 1): S293 (UniProt); S300 (UniProt); PMID 17208939, 17242355
